Automatic matches of the figure's words to Homo sapiens gene names (unchecked): NEB, ATF6, BCL2, BAX, ATF4

Caption: Signal activation pathways in BMECs treated with NEFAs. NEFA induces ROS accumulation, MAPKs activation, ER stress, and apoptosis in BMECs.
Paper: Non-Esterified Fatty Acid Induces ER Stress-Mediated Apoptosis via ROS/MAPK Signaling Pathway in Bovine Mammary Epithelial Cells. Yexiao Yan, et al. Metabolites. 2022 Sep;12(9):803. PMC9500666, F8
Pathway figure: Non-Esterified Fatty Acid Induces ER Stress-Mediated Apoptosis via ROS/MAPK Signaling Pathway in Bovine Mammary Epithelial Cells
